Pathway figure: Endothelial cell metabolism in health and disease: impact of hypoxia
Paper: Endothelial cell metabolism in health and disease: impact of hypoxia. Brian W Wong, et al. EMBO J. 2017 Aug 1;36(15):2187-2203. PMC5538796, Figure 1
Text mining of the figure suggests these Homo sapiens genes: PFKFB3, FAS, CPT1A, PROX1

Caption: (A) Endothelial cells (ECs) line blood vessels and remain quiescent for years. In these vessels, ECs, termed phalanx cells, are maintained in a quiescent state, in part through the interaction of mural cells such as pericytes and smooth muscle cells (SMCs), which stabilize the vessel, strengthening intercellular junctions and improving barrier function. Upon stimulus to extracellular cues such as vascular endothelial growth factor (VEGF) or fibroblast growth factor (FGF), ECs switch to an angiogenic phenotype towards the growth factor gradient. (B) In normoxia, endothelial cells (ECs) are characterized by high rates of glycolytic flux, where glucose is metabolized to pyruvate and lactate. 6‐phosphofructokinase/2,6‐bisphosphatase 3 (PFKFB3) is upregulated during angiogenesis and regulates glycolytic flux through the production of fructose 2,6‐bisphosphate, an allosteric regulator of phosphofructokinase 1 (PFK1), a rate‐limiting step of glycolysis. Glucose intermediates are also used to fuel the side‐glycolytic pentose phosphate pathway (PPP), important for redox homeostasis. ECs also utilize fatty acids (FAs), which are transported to the mitochondria by carnitine palmitoyltransferase 1a (CPT1A), a rate‐controlling step of fatty acid β‐oxidation (FAO). FAO produces acetyl‐CoA (Ac‐CoA), which contributes to sustaining the TCA cycle, in conjunction with anaplerotic substrates such as pyruvate, glutamate/glutamine or aspartate (as indicated with *). (C) During venous EC‐to‐lymphatic endothelial cell (LEC) differentiation, prospero homeobox transcription factor 1 (PROX1), an essential transcription factor necessary for LEC differentiation, directly binds to the CPT1A gene/promoter, increasing FA mitochondrial import and FAO. This increased FAO in LECs is utilized to fuel histone acetylation through the export of citrate, where it regenerates Ac‐CoA in the cytosol. This histone acetylation is targeted towards lymphatic genes necessary for LEC differentiation, proliferation and migration. α‐KG, α‐ketoglutarate; FAS, fatty acid synthesis; OAA, oxaloacetate.
